Regulon: YhcF regulon
Species: Listeria monocytogenes EGD-e
Database: RegPrecise 3
Biological process: Multidrug efflux; Multidrug resistance
Regulator family: GntR/Others
Regulator locus tag: lmo1725
Regulog: YhcF - Listeriaceae
Regulator type: Transcription factor
Size: 3 genes in 1 operons
Method: comparative genomics reconstruction; positions are relative to the first gene's start codon

Regulated operons:
- yhcF-yhcG-yhcI. Site: AGTGTACTATTTAATTAATACACT at -49 (score 7). Genes: yhcF (lmo1725): Transcriptional regulator, GntR family; yhcG (lmo1724): ABC-type multidrug transport system, ATPase component; yhcI (lmo1723): ABC-type multidrug transport system, permease component.
